A KEGG ortholog group

Functional classification:
KEGG Orthology (KO) > Not Included in Pathway or Brite > Unclassified: metabolism > Enzymes with EC numbers

This ortholog is metallothiol transferase.
KEGG ortholog K11210
Symbol: fosB
EC: 2.5.1.-

Genes in model organisms:
Bacillus subtilis subsp. subtilis 168: yndN

Cross-references:
COG: COG0346

References:
Cao M et al. FosB, a cysteine-dependent fosfomycin resistance protein under the control of sigma(W), an extracytoplasmic-function sigma factor in Bacillus subtilis. J Bacteriol 183:2380-3 (2001) PMID:11244082 [B.subtilis]
